Organism: Homo sapiens
Source: iPTMnet

Substrates (phosphorylation sites) (2):
- PDHA1 (pyruvate dehydrogenase E1 subunit alpha 1): S293 (HPRD); S300 (HPRD); S293 (neXtProt); S300 (neXtProt); S300 (SIGNOR); S293 (UniProt); S300 (UniProt); PMID 11485553, 11486000, 12676647, 18212344, 18691976, 18767875, 19415658, 20166139, 22910903, 17474719
- PDHA2 (pyruvate dehydrogenase E1 subunit alpha 2): S291 (neXtProt); S291 (SIGNOR); S291 (UniProt); PMID 16436377

Enzyme: PDK2 (pyruvate dehydrogenase kinase 2)
